Signaling by SLIT and NTRK-like protein
Organism: Homo sapiens
Source: CellPhoneDB v5

Ligand -> receptor pairs (+ joins subunits):
1. SLIT1 -> ROBO1 (ligand-receptor; PMID 10102268)
2. SLIT2 -> ROBO2 (ligand-receptor; PMID 10102268)
3. SLIT2 -> ROBO1 (ligand-receptor; PMID 10102268)
4. SLITRK3 -> PTPRD (ligand-receptor; PMID 29100073, 34966732)
5. SLITRK5 -> PTPRS (ligand-receptor; PMID 29100073, 34966732)
6. SLITRK4 -> OLR1 (ligand-receptor)
7. SLITRK4 -> PTPRS (ligand-receptor; PMID 29100073, 34966732)
8. SLITRK1 -> PTPRD (ligand-receptor; PMID 29100073, 34966732)
9. SLITRK1 -> PTPRS (ligand-receptor; PMID 29100073, 34966732)
10. SLITRK2 -> PTPRD (ligand-receptor; PMID 29100073, 34966732)
11. SLITRK2 -> PTPRS (ligand-receptor; PMID 29100073, 34966732)
12. SLITRK6 -> PTPRS (ligand-receptor; PMID 29100073, 34966732)

Ligand-side genes: SLIT1 (Slit homolog 1 protein); SLIT2 (Slit homolog 2 protein); SLITRK1 (SLIT and NTRK-like protein 1); SLITRK2 (SLIT and NTRK-like protein 2); SLITRK3 (SLIT and NTRK-like protein 3); SLITRK4 (SLIT and NTRK-like protein 4); SLITRK5 (SLIT and NTRK-like protein 5); SLITRK6 (SLIT and NTRK-like protein 6)
Receptor genes: OLR1 (Oxidized low-density lipoprotein receptor 1); PTPRD (Receptor-type tyrosine-protein phosphatase delta); PTPRS (Receptor-type tyrosine-protein phosphatase S); ROBO1 (Roundabout homolog 1); ROBO2 (Roundabout homolog 2)